6-Phospho-D-glucosaminate (cpd31208) in ModelSEED biochemistry

formula C6H12NO9P, charge -2, mass 275.0406; SMILES [NH3+][C@@H](C(=O)[O-])[C@@H](O)[C@H](O)[C@H](O)COP(=O)([O-])[O-]; InChIKey JZTCDGMXXSOZRP-TXICZTDVSA-L

Synonyms: 2-amino-2-deoxy-D-gluconate 6-phosphate; 2-amino-2-deoxy-D-gluconic acid 6-phosphate; 2-amino-2-deoxy-D-gluconic acid 6-phosphate(2-); 2-azaniumyl-2-deoxy-6-O-phosphonato-D-gluconate; D-Glucosaminate-6-phosphate; D-glucosaminate 6-phosphate; D-glucosaminic acid 6-phosphate

KEGG C20589; MetaCyc CPD-15586; ChEBI 75705

Formed in:
- Glucosaminate + Protein N-pros-phosphohistidine <=> Protein histidine + 6-Phospho-D-glucosaminate (rxn40214)
- H+ [inside] + Glucosaminate [outside] + PTSH-PHOSPHORYLATED [inside] <=> Protein-Histidines [inside] + 6-Phospho-D-glucosaminate [inside] (rxn43038, EC 2.7.1.203)
- Glucosaminate [outside] + N(pros)-phospho-L-histidyl-[protein] [inside] <=> 6-Phospho-D-glucosaminate [inside] + L-histidyl-[protein] [inside] (rxn52777)
Consumed in:
- 6-Phospho-D-glucosaminate => NH3 + 2-Keto-3-deoxy-6-phosphogluconate (rxn40215, EC 4.3.1.29)